A compound

## Properties
* Formula: C15H18O3
* Exact mass: 246.1256
* Mol weight: 246.30

This compound is Zederone.
KEGG compound C17085

## Cross-references
* PubChem: 96023560
* KNApSAcK: C00012324
* NIKKAJI: J14.098H
